TIMP1
Type: protein
Organism: Homo sapiens
Identifier: P01033
Protein name: Metalloproteinase inhibitor 1

Curated causal relations that act on it:
SPRY4 (Protein sprouty homolog 4) increases the expression of TIMP1 by transcriptional regulation (indirect).
  Evidence (PMID 20501643; Homo sapiens, non-small cell lung cancer cell): When Spry4 was stably transfected into H157 and H2122 NSCLC cell lines, decreased migration and invasion were observed. Matrix metalloproteinase-9 activity was decreased, and the expression of matrix metalloproteinase inhibitors TIMP1 and CD82 were increased. Stable expression of Spry4 led to reduced cell growth and reduced anchorage-independent growth in NSCLC cell lines, along with upregulation of tumor suppressors p53 and p21.